OptFlux repository model iCyp752: Histidine metabolism
Organism: an organism that the file does not name
12 reactions and 12 genes.
The model file names no subsystems; reactions are grouped by the subsystem or pathway that their identifiers have in BiGG, VMH, KEGG or MetaCyc, so a group may be only a fragment of its pathway.

- ATP + PRPP -> PPi + Phosphoribosyl-ATP in the cytosol. 1-(5-Phospho-D-ribosyl)-ATP:pyrophosphate phosphoribosyl-transferase (EC 2.4.2.17), encoded by PCC8801_3353 and PCC8801_1354.
- H2O + Phosphoribosyl-ATP -> H+ + PPi + Phosphoribosyl-AMP in the cytosol. Phosphoribosyl-ATP pyrophosphohydrolase (EC 3.6.1.31), encoded by PCC8801_2700.
- H2O + H+ + Phosphoribosyl-AMP -> phosphoribosylformiminoaicar-phosphate in the cytosol. 1-(5-phospho-D-ribosyl)-AMP 1,6-hydrolase (EC 3.5.4.19), encoded by PCC8801_2700.
- phosphoribosylformiminoaicar-phosphate -> phosphoribulosylformimino-AICAR-phosphate in the cytosol. N-(5'-Phospho-D-ribosylformimino)-5-amino-1- (EC 5.3.1.16), encoded by PCC8801_0331.
- L-Glutamine + phosphoribulosylformimino-AICAR-phosphate -> L-Glutamate + H+ + D-erythro-imidazol-glycerol-phosphate + AICAR in the cytosol. Imidazole-glycerol-3-phosphate synthase (EC 2.4.2.-, 4.1.3.-, 4.3.2.10), encoded by PCC8801_0686 and PCC8801_1502.
- L-Glutamate + imidazole acetol-phosphate -> 2-Oxoglutarate + H+ + L-histidinol-phosphate in the cytosol. 5-Amino-2-oxopentanoate:2-oxoglutarate aminotransferase (EC 2.6.1.9), encoded by PCC8801_1472.
- H2O + L-histidinol-phosphate -> H+ + Phosphate + L-Histidinol in the cytosol. L-Histidinol-phosphate phosphohydrolase (EC 3.1.3.15), encoded by PCC8801_0092.
- NAD + L-Histidinol <-> NADH + H+ + L-Histidinal in the cytosol. L-Histidinol:NAD+ oxidoreductase (EC 1.1.1.23), encoded by PCC8801_0205 or PCC8801_2651.
- H2O + NAD + L-Histidinal -> NADH + 2 H+ + L-Histidine in the cytosol. L-Histidinal:NAD+ oxidoreductase (EC 1.1.1.23), encoded by PCC8801_0205 or PCC8801_2651.
- H+ + L-Histidine -> CO2 + Histamine in the cytosol. L-Histidine carboxy-lyase (EC 4.1.1.28), encoded by PCC8801_0883.
- H+ + D-erythro-imidazol-glycerol-phosphate -> H2O + imidazole acetol-phosphate in the cytosol. D-erythro-1-(Imidazol-4-yl)glycerol 3-phosphate hydro-lyase (EC 4.2.1.19), encoded by PCC8801_0092.
- H2O + N-Formyl-L-aspartate <-> L-Aspartate + Formate in the cytosol. N-Formyl-L-aspartate amidohydrolase (EC 3.5.1.15), encoded by PCC8801_0363.